MNXR186760: reaction in the MetaNetX namespace

Reaction: 2 DsrE3A-L-cysteine-S-thiosulfonates (MNXM1091453) + a reduced two electron carrier (MNXM36) = tetrathionate (MNXM1781) + 2 an [L-cysteine desulfurase] (MNXM6308) + Acceptor (MNXM8975)
Not balanced or not checked.
Compounds:
- DsrE3A-L-cysteine-S-thiosulfonates (MNXM1091453; seedM:cpd36944), C3H5NO4S3*2, charge 0, SMILES [*][NH2+][C@@H](CSSS(=O)(=O)[O-])C([*])=O
- a reduced two electron carrier (MNXM36; metacycM:Donor-H2), H4*, charge 0, SMILES [H][*]([H])([H])[H]
- tetrathionate (MNXM1781; chebi:15226), O6S4, charge -2, SMILES O=S(=O)([O-])SSS(=O)(=O)[O-]
- an [L-cysteine desulfurase] (MNXM6308; metacycM:L-Cysteine-Desulfurases), C3H5NOS*2, charge 0, SMILES [*]N[C@@H](CS)C([*])=O
- Acceptor (MNXM8975; keggC:C00028)

The same reaction in each source database:
- ModelSEED rxn46239: Tetrathionate + Acceptor + 2 L-Cysteine-Desulfurases = Donor-H2 + 2 DsrE3A-L-cysteine-S-thiosulfonates
